Organism: Prochlorococcus marinus (strain MIT 9515)

Sub-pathway: malonyl-CoA from acetyl-CoA
Step 1 of 1: Acetyl-coenzyme A carboxylase carboxyl transferase subunit alpha, gene accA (P9515_05981), UniProt A2BVJ6, EC 2.1.3.15
  N(6)-carboxybiotinyl-L-lysyl-[protein] + acetyl-CoA = N(6)-biotinyl-L-lysyl-[protein] + malonyl-CoA [RHEA:54728]
  Location: Cytoplasm
  Function: Component of the acetyl coenzyme A carboxylase (ACC) complex. First, biotin carboxylase catalyzes the carboxylation of biotin on its carrier protein (BCCP) and then the CO(2) group is transferred by the carboxyltransferase to acetyl-CoA to form malonyl-CoA.
  Evidence for the pathway: by sequence model
Step 1 of 1: Acetyl-coenzyme A carboxylase carboxyl transferase subunit beta, gene accD (P9515_07971), UniProt A2BW45, EC 2.1.3.15
  N(6)-carboxybiotinyl-L-lysyl-[protein] + acetyl-CoA = N(6)-biotinyl-L-lysyl-[protein] + malonyl-CoA [RHEA:54728]
  Cofactors: Zn(2+)
  Location: Cytoplasm
  Evidence for the pathway: by sequence model

Pathway: malonyl-CoA biosynthesis (lipid metabolism) in Prochlorococcus marinus (strain MIT 9515).
